A drug

Properties:
  Formula: C32H43N5O5. CH4SO3
  Exact mass: 673.3145
  Mol weight: 673.82

Efficacy:
  Antiparkinsonian, Vasodilator, Dopamine receptor agonist

Targets:
  DRD2

Pathways of the targets:
  Neuroactive ligand-receptor interaction (hsa04080)
  Dopaminergic synapse (hsa04728)

Class:
  Neuropsychiatric agent
  DG01964  Ergot alkaloid

Name of this drug: Dihydroergocryptine mesilate
KEGG drug D07836
Also called: Almirid (TN)

Classification:
  Anatomical Therapeutic Chemical (ATC) classification > N NERVOUS SYSTEM > N04 ANTI-PARKINSON DRUGS > N04B DOPAMINERGIC AGENTS > N04BC Dopamine agonists > N04BC03 Dihydroergocryptine mesylate
  Drug groups > Neuropsychiatric agent > DG01964  Ergot alkaloid > DG01329  Dihydroergocryptine
  Target-based classification of drugs > G Protein-coupled receptors > Rhodopsin family > Dopamine > DRD2

Comment:
  Ergot alkaloid
  ATC code: N04BC03
  Chemical structure group: DG01329

Cross-references:
  CAS: 14271-05-7
  PubChem: 96024533
  LigandBox: D07836
  NIKKAJI: J220.476B
